# LuxR family transcriptional regulator, transcriptional activator of the bioluminescence operon
KEGG ortholog K15852
Symbol: luxR, vanR

Pathways
- Quorum sensing (map02024)

Functional classification
- KEGG Orthology (KO) > Brite Hierarchies > Protein families: genetic information processing > Transcription factors
- Transcription factors > Prokaryotic type > Helix-turn-helix > LuxR family

Cross-references
- COG: COG2771

References
- Milton DL. Quorum sensing in vibrios: complexity for diversification. Int J Med Microbiol 296:61-71 (2006) doi:10.1016/j.ijmm.2006.01.044
- Teng SW et al. Active regulation of receptor ratios controls integration of quorum-sensing signals in Vibrio harveyi. Mol Syst Biol 7:491 (2011) doi:10.1038/msb.2011.30
